Pathway figure: Proposed model of signaling crosstalk for the BCR to induce CSR
Paper: How the Signaling Crosstalk of B Cell Receptor (BCR) and Co-Receptors Regulates Antibody Class Switch Recombination: A New Perspective of Checkpoints of BCR Signaling. Zhangguo Chen, et al. Front Immunol. 2021;12:663443. PMC8027318, F2
Candidate Homo sapiens genes, from OCR of the figure and alias matching: BCR, CD40, SYK, TRAF3, TRAF2, BTK, MYD88, PLCG2, RELA, RELB, AICDA

Caption: A proposed model of signaling crosstalk for the BCR to induce CSR. Ag stimulation of BCR activates proximal signaling elements, Syk, BTK and PLCγ2, leading to transcription factor NF-kB1 activation. NF-κB1 p50/RelA complex is required for AID transcription. NF-κB1 p50/RelA also induces NF-kB2 p100 transcription. TRAF2/3 restrict BCR proximal signaling strength. TRAF2 and TRAF3 also block NIK activity. Thus, Syk/BTK/PLCγ2 complex cannot signal to generate transcription factor NF-κB2 p52 that is required for AID expression. Removal of TRAF3 and/or TRAF2 leads to NIK accumulation, which activates IKKα pathway, resulting in NF-κB2 p100 being processed into active NF-κB2 p52. NF-κB2 p52/RelB complex and NF-κB1 p50/RelA together with additional factors initiate AID transcription. AID protein initiates CSR by targeting Igh locus. During humoral immune responses, CD40, BAFF-R as well as cell surface and intracellular TLRs are activated by corresponding ligands, CD40L, BAFF or TLR ligand (TLR-L), respectively. TRAF3/TRAF2 are recruited to cell membrane where TRAF3 is degraded by CD40 and BAFF-R signaling or sequestrated by TLRs. As a consequence, NIK and NF-κB2 complex can be activated. NF-κB2 activation allows the BCR to induce CSR. Thus, the critical function of co-stimulatory signals is to degrade or sequestrate TRAF3 to permit NF-κB2-dependent BCR-induced CSR essential for in vivo antibody responses. It is worthy of note that TRAF3 restricts Syk, BTK and PLCγ2 hyper-activation upon Ag stimulation that may be especially important for maintaining autoreactive B-cell anergy.
